# Glycine regulon

Organism: Streptococcus mitis B6
Source: RegPrecise 3
Regulator type: RNA regulatory element
Size: 1 genes in 1 operons
Method: comparative genomics reconstruction; positions are relative to the first gene's start codon

Regulated operons:
- glyP. Element: TGGACGGAACTCTGG... at -180 (score 57.7). Genes: glyP (smi_1722): Sodium/glycine symporter GlyP.

Biological process: Glycine metabolism
Effector: Glycine
Regulator family: RF00504
Regulog: Glycine - Streptococcaceae
